Haiman2020 - Full Kinase Regulatory Model of Erythrocyte Glycolysis (BioModels MODEL2012150001): HEX1 product inhibition
Organism: an unnamed organism
2 reactions.

1. hex1-adp binding
   HEX1 + ADP <=> HEX1-adp complex  (cytosol)

2. hex1-g6p binding
   D-Glucose 6-phosphate + HEX1 <=> HEX1-g6p complex  (cytosol)